CUL4A: pathway-derived functional interactions
Reactome functional interaction network. Organism: Homo sapiens.

CUL4A acts on [catalysis, same complex, shared input] RPS27A, UBA52, UBB, UBC.
CUL4A is acted on by [activation] ACTB, ACTL6A, ACTR5, ACTR8, ELL, INO80, INO80B, INO80C, INO80D, INO80E, MCRS1, NFRKB, RUVBL1, TFPT, YY1.
CUL4A is acted on by [catalysis, same complex] COPS2, COPS3, COPS4, COPS5, COPS6, COPS7A, COPS7B, COPS8, GPS1.
CUL4A is acted on by [catalysis] LIG1, LIG3, RNF111, XRCC1.
CUL4A is acted on by [expression control] GABPA.
CUL4A is functionally linked, without direction, to [same complex, shared input] AQR, CAND1, CCDC22, CCNH, CDK7, CETN2, CHD1L, COMMD1, ERCC1, ERCC2, ERCC3, ERCC4, ERCC5, ERCC6, GTF2H1, GTF2H2, GTF2H3, GTF2H4, GTF2H5, ISY1, MNAT1, NEDD8, PARP1, PCNA, POLD1, POLD2, POLD3, POLD4, POLK, POLR2A, POLR2B, POLR2C, POLR2D, POLR2E, POLR2F, POLR2G, POLR2H, POLR2I, POLR2J, POLR2K, POLR2L, PPIE, PRPF19, RAD23B, RFC1, RFC2, RFC3, RFC4, RFC5, RPA1, RPA2, RPA3, TCEA1, UBE2M, USP7, UVSSA, XAB2, XPA, XPC, ZNF830.
CUL4A is functionally linked, without direction, to [same complex] COP1, DCAF10, DCAF11, DCAF13, DCAF16, DCAF17, DCAF4, DCAF5, DCAF6, DCAF7, DCAF8, DDA1, DDB1, DDB2, DTL, ERCC8, RBBP5, RBBP7, RBX1, SUMO1, SUMO2, SUMO3, WDR5, WDTC1.
CUL4A is functionally linked, without direction, to [shared input] UBE2N, UBE2V2.